Glycolipid metabolism in Homo sapiens (Human)

Class: Glycolipid metabolism

Member: Pancreatic lipase-related protein 2, gene PNLIPRP2, UniProt P54317, EC 3.1.1.26, 3.1.1.3
  a triacylglycerol + H2O => a diacylglycerol + a fatty acid + H(+) [RHEA:12044] PMID:15287741, PMID:17401110, PMID:18702514, PMID:19451396, PMID:21652702, PMID:21865348, PMID:26494624
  a 1,2-diacyl-3-O-(beta-D-galactosyl)-sn-glycerol + 2 H2O => 3-beta-D-galactosyl-sn-glycerol + 2 a fatty acid + 2 H(+) [RHEA:13189] PMID:15287741, PMID:17401110, PMID:18702514, PMID:20083229
  1,2,3-tri-(9Z-octadecenoyl)-glycerol + H2O => di-(9Z)-octadecenoylglycerol + (9Z)-octadecenoate + H(+) [RHEA:38575] PMID:18702514, PMID:19451396, PMID:21652702, PMID:21865348, PMID:26494624
  di-(9Z)-octadecenoylglycerol + H2O => (9Z-octadecenoyl)-glycerol + (9Z)-octadecenoate + H(+) [RHEA:47868] PMID:21865348
  (9Z-octadecenoyl)-glycerol + H2O => glycerol + (9Z)-octadecenoate + H(+) [RHEA:39955] PMID:18702514, PMID:21865348
  1-(9Z-octadecenoyl)-glycerol + H2O => glycerol + (9Z)-octadecenoate + H(+) [RHEA:38487] PMID:17401110, PMID:18702514
  1,2,3-tripropanoylglycerol + H2O => dipropanoylglycerol + propanoate + H(+) [RHEA:48024] PMID:18702514
  1,2,3-tributanoylglycerol + H2O => dibutanoylglycerol + butanoate + H(+) [RHEA:40475] PMID:15287741, PMID:17401110, PMID:18702514, PMID:21652702, PMID:26494624
  1,2,3-trioctanoylglycerol + H2O => dioctanoylglycerol + octanoate + H(+) [RHEA:47864] PMID:15287741, PMID:17401110, PMID:18702514, PMID:21652702, PMID:26494624
  1,2-didecanoylglycerol + H2O => decanoylglycerol + decanoate + H(+) [RHEA:48596] PMID:15287741
  long chain 1,2-diacyl-3-O-beta-D-galactosyl-sn-glycerol + H2O => long chain acyl-3-O-beta-D-galactosyl-sn-glycerol + a fatty acid + H(+) [RHEA:48700] PMID:18702514
  1,2-dioctanoyl-3-O-beta-D-galactosyl-sn-glycerol + H2O => octanoyl-3-(beta-D-galactosyl)-sn-glycerol + octanoate + H(+) [RHEA:48696] PMID:20083229
  1,2-didodecanoyl-3-beta-D-galactosyl-sn-glycerol + H2O => dodecanoyl-3-beta-D-galactosyl-sn-glycerol + dodecanoate + H(+) [RHEA:48540] PMID:15287741, PMID:17401110, PMID:18702514
  1-beta-D-galactosyl-2,3-didodecanoyl-sn-glycerol + H2O => 1-beta-D-galactosyl-dodecanoyl-sn-glycerol + dodecanoate + H(+) [RHEA:48536] PMID:17401110
  a 1,2-diacyl-3-O-[alpha-D-galactosyl-(1->6)-beta-D-galactosyl]-sn-glycerol + H2O => acyl-3-O-[alpha-D-galactosyl-(1->6)-beta-D-galactosyl]-sn-glycerol + a fatty acid + H(+) [RHEA:48372] PMID:26494624
  long chain 1,2-diacyl-3-O-[alpha-D-galactosyl-(1->6)-beta-D-galactosyl]-sn-glycerol + H2O => long chain acyl-3-O-[alpha-D-galactosyl-(1->6)-beta-D-galactosyl]-sn-glycerol + a fatty acid + H(+) [RHEA:48708] PMID:20083229
  1,2-dioctanoyl-3-O-[alpha-D-galactosyl-(1->6)-beta-D-galactosyl]-sn-glycerol + H2O => octanoyl-3-O-[alpha-D-galactosyl-(1->6)-beta-D-galactosyl]-sn-glycerol + octanoate + H(+) [RHEA:48692] PMID:20083229
  1,2-didodecanoyl-3-O-[alpha-D-galactosyl-(1->6)-beta-D-galactosyl]-sn-glycerol + H2O => dodecanoyl-3-O-[alpha-D-galactosyl-(1->6)-beta-D-galactosyl]-sn-glycerol + dodecanoate + H(+) [RHEA:48516] PMID:17401110, PMID:18702514
  a 1,2-diacyl-sn-glycero-3-phosphocholine + H2O => a monoacyl-sn-glycero-3-phosphocholine + a fatty acid + H(+) [RHEA:44664] PMID:17401110, PMID:18702514
  Regulation: Regulated by CLPS and bile salts levels ranging 1-5 mM in neonates and 2-30 mM in healthy adults. CLPS stimulates milk fat digestion in the presence of 4 mM bile salts (PubMed:23732775). Triacylglycerol lipase activity toward short- and medium-chain triglycerides is inhibited by increasing concentrations of bile salts and weakly reactivated by CLPS (PubMed:15287741, PubMed:17401110, PubMed:21652702, PubMed:26494624). Optimal triacylglycerol lipase activity is reached at bile salts concentrations ranging from 0.1 to 0.5 mM and then decreases at concentrations higher than 1 mM (PubMed:15287741, PubMed:17401110, PubMed:21652702). Lipase activity toward long-chain glycerolipids is stimulated by CLPS in the presence of 4 mM bile salts (PubMed:21652702). Galactolipase activity is inhibited at high concentrations of bile salts (PubMed:20083229). Triacylglycerol lipase activity is inhibited by anti-obesity drug tetrahydrolipstatin (PubMed:17401110).
  Location: Secreted. Zymogen granule membrane; Peripheral membrane protein. Cell projection, neuron projection
  Function: Lipase that primarily hydrolyzes triglycerides and galactosylglycerides (PubMed:15287741, PubMed:17401110, PubMed:18702514, PubMed:19451396, PubMed:20083229, PubMed:21865348, PubMed:26494624). In neonates, may play a major role in pancreatic digestion of dietary fats such as milk fat globules enriched in long-chain triglycerides (PubMed:19824014, PubMed:21652702, PubMed:23732775). Hydrolyzes short-, medium- and long-chain fatty acyls in triglycerides without apparent positional specificity (PubMed:15287741, PubMed:17401110, PubMed:18702514, PubMed:21652702, PubMed:21865348). Can completely deacylate triacylglycerols (PubMed:21865348). When the liver matures and bile salt synthesis increases, likely functions mainly as a galactolipase and monoacylglycerol lipase. Hydrolyzes monogalactosyldiglycerols (MGDG) and digalactosyldiacylglycerols (DGDG) present in a plant-based diet, releasing long-chain polyunsaturated fatty acids (PubMed:15287741, PubMed:17401110, PubMed:18702514, PubMed:20083229, PubMed:26494624). Hydrolyzes medium- and long-chain fatty acyls in galactolipids (PubMed:18702514, PubMed:20083229). May act together with LIPF to hydrolyze partially digested triglycerides (PubMed:23732775). Hydrolyzes long-chain monoglycerides with high efficiency (PubMed:17401110, PubMed:21652702, PubMed:23732775). In cytotoxic T cells, contributes to perforin-dependent cell lysis, but is unlikely to mediate direct cytotoxicity (By similarity). Also has low phospholipase activity (PubMed:17401110, PubMed:18702514). In neurons, required for the localization of the phospholipid 1-oleoyl-2-palmitoyl-PC (OPPC) to neurite tips through acyl chain remodeling of membrane phospholipids (By similarity). The resulting OPPC-rich lipid membrane domain recruits the t-SNARE protein STX4 by selectively interacting with the STX4 transmembrane domain and this promotes surface expression of the dopamine transporter SLC6A3/DAT at neurite tips by facilitating fusion of SLC6A3-containing transport vesicles with the plasma membrane (By similarity).
  Evidence for the pathway: experimental (PMID:20083229)
